EBAFb complex

Organism: Homo sapiens

Subunits:
Actin-like protein 6A (ACTL6A, UniProt O96019). Involved in transcriptional activation and repression of select genes by chromatin remodeling (alteration of DNA-nucleosome topology). Required for maximal ATPase activity of SMARCA4/BRG1/BAF190A and for association of the SMARCA4/BRG1/BAF190A containing remodeling complex BAF with chromatin/nuclear matrix. Belongs to the neural progenitors-specific chromatin remodeling complex (npBAF complex) and is required for the proliferation of neural progenitors. During neural development a switch from a stem/progenitor to a post-mitotic chromatin remodeling mechanism occurs as neurons exit the cell cycle and become committed to their adult state. The transition from proliferating neural stem/progenitor cells to post-mitotic neurons requires a switch in subunit composition of the npBAF and nBAF complexes. As neural progenitors exit mitosis and differentiate into neurons, npBAF complexes which contain ACTL6A/BAF53A and PHF10/BAF45A, are exchanged for homologous alternative ACTL6B/BAF53B and DPF1/BAF45B or DPF3/BAF45C subunits in neuron-specific complexes (nBAF). The npBAF complex is essential for the self-renewal/proliferative capacity of the multipotent neural stem cells. The nBAF complex along with CREST plays a role regulating the activity of genes essential for dendrite growth (By similarity). Component of the NuA4 histone acetyltransferase (HAT) complex which is involved in transcriptional activation of select genes principally by acetylation of nucleosomal histones H4 and H2A. This modification may both alter nucleosome - DNA interactions and promote interaction of the modified histones with other proteins which positively regulate transcription. This complex may be required for the activation of transcriptional programs associated with oncogene and proto-oncogene mediated growth induction, tumor suppressor mediated growth arrest and replicative senescence, apoptosis, and DNA repair. NuA4 may also play a direct role in DNA repair when recruited to sites of DNA damage. Putative core component of the chromatin remodeling INO80 complex which is involved in transcriptional regulation, DNA replication and probably DNA repair.
AT-rich interactive domain-containing protein 1B (ARID1B, UniProt Q8NFD5). Involved in transcriptional activation and repression of select genes by chromatin remodeling (alteration of DNA-nucleosome topology). Belongs to the neural progenitors-specific chromatin remodeling complex (npBAF complex) and the neuron-specific chromatin remodeling complex (nBAF complex). During neural development a switch from a stem/progenitor to a post-mitotic chromatin remodeling mechanism occurs as neurons exit the cell cycle and become committed to their adult state. The transition from proliferating neural stem/progenitor cells to post-mitotic neurons requires a switch in subunit composition of the npBAF and nBAF complexes. As neural progenitors exit mitosis and differentiate into neurons, npBAF complexes which contain ACTL6A/BAF53A and PHF10/BAF45A, are exchanged for homologous alternative ACTL6B/BAF53B and DPF1/BAF45B or DPF3/BAF45C subunits in neuron-specific complexes (nBAF). The npBAF complex is essential for the self-renewal/proliferative capacity of the multipotent neural stem cells. The nBAF complex along with CREST plays a role regulating the activity of genes essential for dendrite growth (By similarity). Binds DNA non-specifically.
Protein ENL (MLLT1, UniProt Q03111). Component of the super elongation complex (SEC), a complex required to increase the catalytic rate of RNA polymerase II transcription by suppressing transient pausing by the polymerase at multiple sites along the DNA.
Transcription activator BRG1 (SMARCA4, UniProt P51532), EC 3.6.4.-. Transcriptional coactivator cooperating with nuclear hormone receptors to potentiate transcriptional activation. Component of the CREST-BRG1 complex, a multiprotein complex that regulates promoter activation by orchestrating a calcium-dependent release of a repressor complex and a recruitment of an activator complex. In resting neurons, transcription of the c-FOS promoter is inhibited by BRG1-dependent recruitment of a phospho-RB1-HDAC repressor complex. Upon calcium influx, RB1 is dephosphorylated by calcineurin, which leads to release of the repressor complex. At the same time, there is increased recruitment of CREBBP to the promoter by a CREST-dependent mechanism, which leads to transcriptional activation. The CREST-BRG1 complex also binds to the NR2B promoter, and activity-dependent induction of NR2B expression involves a release of HDAC1 and recruitment of CREBBP. Belongs to the neural progenitors-specific chromatin remodeling complex (npBAF complex) and the neuron-specific chromatin remodeling complex (nBAF complex). During neural development a switch from a stem/progenitor to a post-mitotic chromatin remodeling mechanism occurs as neurons exit the cell cycle and become committed to their adult state. The transition from proliferating neural stem/progenitor cells to post-mitotic neurons requires a switch in subunit composition of the npBAF and nBAF complexes. As neural progenitors exit mitosis and differentiate into neurons, npBAF complexes which contain ACTL6A/BAF53A and PHF10/BAF45A, are exchanged for homologous alternative ACTL6B/BAF53B and DPF1/BAF45B or DPF3/BAF45C subunits in neuron-specific complexes (nBAF). The npBAF complex is essential for the self-renewal/proliferative capacity of the multipotent neural stem cells. The nBAF complex along with CREST plays a role regulating the activity of genes essential for dendrite growth. SMARCA4/BAF190A may promote neural stem cell self-renewal/proliferation by enhancing Notch-dependent proliferative signals, while concurrently making the neural stem cell insensitive to SHH-dependent differentiating cues (By similarity). Acts as a corepressor of ZEB1 to regulate E-cadherin transcription and is required for induction of epithelial-mesenchymal transition (EMT) by ZEB1.
SWI/SNF-related matrix-associated actin-dependent regulator of chromatin subfamily B member 1 (SMARCB1, UniProt Q12824). Core component of the BAF (hSWI/SNF) complex. This ATP-dependent chromatin-remodeling complex plays important roles in cell proliferation and differentiation, in cellular antiviral activities and inhibition of tumor formation. The BAF complex is able to create a stable, altered form of chromatin that constrains fewer negative supercoils than normal. This change in supercoiling would be due to the conversion of up to one-half of the nucleosomes on polynucleosomal arrays into asymmetric structures, termed altosomes, each composed of 2 histones octamers. Stimulates in vitro the remodeling activity of SMARCA4/BRG1/BAF190A. Involved in activation of CSF1 promoter. Belongs to the neural progenitors-specific chromatin remodeling complex (npBAF complex) and the neuron-specific chromatin remodeling complex (nBAF complex). During neural development a switch from a stem/progenitor to a post-mitotic chromatin remodeling mechanism occurs as neurons exit the cell cycle and become committed to their adult state. The transition from proliferating neural stem/progenitor cells to post-mitotic neurons requires a switch in subunit composition of the npBAF and nBAF complexes. As neural progenitors exit mitosis and differentiate into neurons, npBAF complexes which contain ACTL6A/BAF53A and PHF10/BAF45A, are exchanged for homologous alternative ACTL6B/BAF53B and DPF1/BAF45B or DPF3/BAF45C subunits in neuron-specific complexes (nBAF). The npBAF complex is essential for the self-renewal/proliferative capacity of the multipotent neural stem cells. The nBAF complex along with CREST plays a role regulating the activity of genes essential for dendrite growth (By similarity). Plays a key role in cell-cycle control and causes cell cycle arrest in G0/G1.
SWI/SNF complex subunit SMARCC1 (SMARCC1, UniProt Q92922). Involved in transcriptional activation and repression of select genes by chromatin remodeling (alteration of DNA-nucleosome topology). May stimulate the ATPase activity of the catalytic subunit of the complex. Belongs to the neural progenitors-specific chromatin remodeling complex (npBAF complex) and the neuron-specific chromatin remodeling complex (nBAF complex). During neural development a switch from a stem/progenitor to a post-mitotic chromatin remodeling mechanism occurs as neurons exit the cell cycle and become committed to their adult state. The transition from proliferating neural stem/progenitor cells to post-mitotic neurons requires a switch in subunit composition of the npBAF and nBAF complexes. As neural progenitors exit mitosis and differentiate into neurons, npBAF complexes which contain ACTL6A/BAF53A and PHF10/BAF45A, are exchanged for homologous alternative ACTL6B/BAF53B and DPF1/BAF45B or DPF3/BAF45C subunits in neuron-specific complexes (nBAF). The npBAF complex is essential for the self-renewal/proliferative capacity of the multipotent neural stem cells. The nBAF complex along with CREST plays a role regulating the activity of genes essential for dendrite growth (By similarity).
SWI/SNF complex subunit SMARCC2 (SMARCC2, UniProt Q8TAQ2). Involved in transcriptional activation and repression of select genes by chromatin remodeling (alteration of DNA-nucleosome topology). Can stimulate the ATPase activity of the catalytic subunit of these complexes. May be required for CoREST dependent repression of neuronal specific gene promoters in non-neuronal cells. Belongs to the neural progenitors-specific chromatin remodeling complex (npBAF complex) and the neuron-specific chromatin remodeling complex (nBAF complex). During neural development a switch from a stem/progenitor to a post-mitotic chromatin remodeling mechanism occurs as neurons exit the cell cycle and become committed to their adult state. The transition from proliferating neural stem/progenitor cells to post-mitotic neurons requires a switch in subunit composition of the npBAF and nBAF complexes. As neural progenitors exit mitosis and differentiate into neurons, npBAF complexes which contain ACTL6A/BAF53A and PHF10/BAF45A, are exchanged for homologous alternative ACTL6B/BAF53B and DPF1/BAF45B or DPF3/BAF45C subunits in neuron-specific complexes (nBAF). The npBAF complex is essential for the self-renewal/proliferative capacity of the multipotent neural stem cells. The nBAF complex along with CREST plays a role regulating the activity of genes essential for dendrite growth (By similarity).
SWI/SNF-related matrix-associated actin-dependent regulator of chromatin subfamily D member 1 (SMARCD1, UniProt Q96GM5). Involved in chromatin remodeling. Belongs to the neural progenitors-specific chromatin remodeling complex (npBAF complex) and the neuron-specific chromatin remodeling complex (nBAF complex). During neural development a switch from a stem/progenitor to a post-mitotic chromatin remodeling mechanism occurs as neurons exit the cell cycle and become committed to their adult state. The transition from proliferating neural stem/progenitor cells to post-mitotic neurons requires a switch in subunit composition of the npBAF and nBAF complexes. As neural progenitors exit mitosis and differentiate into neurons, npBAF complexes which contain ACTL6A/BAF53A and PHF10/BAF45A, are exchanged for homologous alternative ACTL6B/BAF53B and DPF1/BAF45B or DPF3/BAF45C subunits in neuron-specific complexes (nBAF). The npBAF complex is essential for the self-renewal/proliferative capacity of the multipotent neural stem cells. The nBAF complex along with CREST plays a role regulating the activity of genes essential for dendrite growth (By similarity). Has a strong influence on vitamin D-mediated transcriptional activity from an enhancer vitamin D receptor element (VDRE). May be a link between mammalian SWI-SNF-like chromatin remodeling complexes and the vitamin D receptor (VDR) heterodimer. Mediates critical interactions between nuclear receptors and the BRG1/SMARCA4 chromatin-remodeling complex for transactivation.
SWI/SNF-related matrix-associated actin-dependent regulator of chromatin subfamily D member 2 (SMARCD2, UniProt Q92925). Involved in transcriptional activation and repression of select genes by chromatin remodeling (alteration of DNA-nucleosome topology).
SWI/SNF-related matrix-associated actin-dependent regulator of chromatin subfamily E member 1 (SMARCE1, UniProt Q969G3). Involved in transcriptional activation and repression of select genes by chromatin remodeling (alteration of DNA-nucleosome topology). Belongs to the neural progenitors-specific chromatin remodeling complex (npBAF complex) and the neuron-specific chromatin remodeling complex (nBAF complex). During neural development a switch from a stem/progenitor to a post-mitotic chromatin remodeling mechanism occurs as neurons exit the cell cycle and become committed to their adult state. The transition from proliferating neural stem/progenitor cells to post-mitotic neurons requires a switch in subunit composition of the npBAF and nBAF complexes. As neural progenitors exit mitosis and differentiate into neurons, npBAF complexes which contain ACTL6A/BAF53A and PHF10/BAF45A, are exchanged for homologous alternative ACTL6B/BAF53B and DPF1/BAF45B or DPF3/BAF45C subunits in neuron-specific complexes (nBAF). The npBAF complex is essential for the self-renewal/proliferative capacity of the multipotent neural stem cells. The nBAF complex along with CREST plays a role regulating the activity of genes essential for dendrite growth (By similarity). Required for the coactivation of estrogen responsive promoters by Swi/Snf complexes and the SRC/p160 family of histone acetyltransferases (HATs). Also specifically interacts with the CoREST corepressor resulting in repression of neuronal specific gene promoters in non-neuronal cells.